Enzyme: PPP6C
Organism: Homo sapiens
Modification: dephosphorylation
Protein name: Serine/threonine-protein phosphatase 6 catalytic subunit

Substrates and sites (the sources may list a subunit or partner of the modifying enzyme):
1. AGO2: Ser824 [SIGNOR; PMID 28114302]; Ser828 [SIGNOR; PMID 28114302]; Thr830 [SIGNOR; PMID 28114302]; Ser831 [SIGNOR; PMID 28114302]; Ser834 [SIGNOR; PMID 28114302]
2. CGAS: Ser435 [SIGNOR; PMID 32474700]
3. H2AX: Ser140 [DEPOD; PMID 20065038]
4. MAP3K7: Thr187 [DEPOD, SIGNOR; PMID 17079228]